1 reaction in ModelSEED biochemistry, ordered through shared intermediates.

1. Acrylonitrile aminohydrolase (rxn03659): 2 H2O + Vinyl cyanide => NH3 + Acrylate. EC 3.5.5.7

The MetaCyc pathway above is acrylonitrile degradation II.
Classes: Acrylonitrile Degradation; Degradation/Utilization/Assimilation-Other; Degradation/Utilization/Assimilation
Contained in: superpathway of acrylonitrile degradation